PK
Type: protein family
Organism: Homo sapiens
Identifier: SIGNOR-PF80
Members: PKM, PKLR

Curated causal relations that act on it:
1. L-serine (chemical) up-regulates the activity of PK (protein family) by chemical activation.
  Evidence (PMID 23064226; Homo sapiens; inferred from family member): We show that serine can bind to and activate human PKM2, and that PKM2 activity in cells is reduced in response to serine deprivation.
2. EGLN3 (Prolyl hydroxylase EGLN3) up-regulates the activity of PK (protein family) by hydroxylation.
  Evidence (PMID 21620138; Homo sapiens, HeLa cell): Interaction of PKM2 with prolyl hydroxylase 3 (PHD3) enhances PKM2 binding to HIF-1α and PKM2 coactivator function. Mass spectrometry and anti-hydroxyproline antibody assays demonstrate PKM2 hydroxylation on proline-403/408. PHD3 knockdown inhibits PKM2 coactivator function, reduces glucose uptake and lactate production, and increases O(2) consumption in cancer cells.
3. PIM2 (Serine/threonine-protein kinase pim-2) stabilizes PK (protein family) by phosphorylation.
  Evidence (PMID 24142698; Homo sapiens): Importantly, we found that PIM2 could directly phosphorylate PKM2 on the Thr-454 residue, resulting in an increase of PKM2 protein levels.
4. CREB1 (Cyclic AMP-responsive element-binding protein 1) increases the expression of PK (protein family) by transcriptional regulation (indirect).
  Evidence (PMID 20577053; Homo sapiens): In fasted mammals, glucose homeostasis is maintained through induction of the camp response element-binding protein (creb) coactivator transducer of regulated creb activity 2 (torc2), which stimulates the gluconeogenic program in concert with the forkhead factor foxo1
  Evidence (PMID 16308421; Homo sapiens; inferred from family member): In fasted mammals, glucose homeostasis is maintained through induction of the camp response element-binding protein (creb) coactivator transducer of regulated creb activity 2 (torc2), which stimulates the gluconeogenic program in concert with the forkhead factor foxo1
5. SREBF1 (Sterol regulatory element-binding protein 1) increases the expression of PK (protein family) by transcriptional regulation.
  Evidence (PMID 16308421; Homo sapiens; inferred from family member): Well-described targets of srebp-1 and the carbohydrate response element binding protein (chrebp), which include the following: fatty acid synthase (fas), acetyl coa carboxylase (acc1), and liver pyruvate kinase (l-pk)
6. Alkannin (chemical) down-regulates the activity of PK (protein family) by chemical inhibition.
  Evidence (PMID 21516121; Homo sapiens, MCF-7 cell, A-549 cell; inferred from family member): Shikonin and its analogs inhibit cancer cell glycolysis by targeting tumor pyruvate kinase-M2.  Shikonin and alkannin are potent inhibitors of recombinant human PKM2 Shikonin and alkannin significantly inhibited the glycolytic rate, as manifested by cellular lactate production and glucose consumption in drug-sensitive and resistant cancer cell lines (MCF-7, MCF-7/Adr, MCF-7/Bcl-2, MCF-7/Bcl-x(L) and A549) that primarily express PKM2.
7. Shikonin (chemical) down-regulates the activity of PK (protein family) by chemical inhibition.
  Evidence (PMID 21516121; Homo sapiens, MCF-7 cell, A-549 cell; inferred from family member): Shikonin and its analogs inhibit cancer cell glycolysis by targeting tumor pyruvate kinase-M2.  Shikonin and alkannin are potent inhibitors of recombinant human PKM2 Shikonin and alkannin significantly inhibited the glycolytic rate, as manifested by cellular lactate production and glucose consumption in drug-sensitive and resistant cancer cell lines (MCF-7, MCF-7/Adr, MCF-7/Bcl-2, MCF-7/Bcl-x(L) and A549) that primarily express PKM2.
8. PIM2 (Serine/threonine-protein kinase pim-2) down-regulates the activity of PK (protein family) by phosphorylation.
  Evidence (PMID 24142698; Homo sapiens, HEK-293 cell): Here, we identified the protein-serine/threonine kinase PIM2, a known oncogene, as a novel binding partner of PKM2. The interaction between PIM2 and PKM2 was confirmed by multiple biochemical approaches in vitro and in cultured cells. Importantly, we found that PIM2 could directly phosphorylate PKM2 on the Thr-454 residue, resulting in an increase of PKM2 protein levels. Compared with wild type, PKM2 with the phosphorylation-defective mutation displayed a reduced effect on glycolysis